DOK7 (Homo sapiens): relations recorded in Comparative Toxicogenomics Database
Gene-to-gene relations here were derived automatically, often by joining two papers through a shared chemical. They need not mean that one gene acts on the other.

DOK7 has its expression controlled by EGF [PMID 24758408]; PIK3CA [PMID 20453058]; PPARA [PMID 19710929].
DOK7 is affected by 17alpha-ethynylestradiol [PMID 18936297]; 17beta-estradiol [PMID 23019147, 24758408, 25321415, 31614463]; 2-palmitoylglycerol [PMID 37199045]; N(alpha)-methyl-L-tryptophan [PMID 31054353]; S-(1,2-dichlorovinyl)-L-cysteine [PMID 35811015]; aflatoxin B1 [PMID 27153756]; all-trans-retinoic acid [PMID 23830798]; avobenzone [PMID 31016361]; benzo[a]pyrene [PMID 27901495]; bisphenol A [PMID 23019147]; cadmium atom [PMID 23369406, 35301059]; cisplatin [PMID 27392435]; cyclosporin A [PMID 27989131]; cylindrospermopsin [PMID 24921660]; formaldehyde [PMID 20655997]; genistein [PMID 23019147]; ketoconazole [PMID 36621641]; lipopolysaccharide [PMID 35811015]; pirinixic acid [PMID 19710929]; silicon dioxide [PMID 23806026]; sodium dodecyl sulfate [PMID 31734321]; sulforaphane [PMID 31838189]; sunitinib [PMID 31533062]; valproic acid [PMID 29154799].